Methyl-coenzyme M reduction in Methanothermus fervidus

Class: One-carbon metabolism

Sub-pathway: methane from methyl-coenzyme M
Step 1 of 1: Methyl-coenzyme M reductase subunit alpha, gene mcrA, UniProt P12971, EC 2.8.4.1
  coenzyme B + methyl-coenzyme M => coenzyme M-coenzyme B heterodisulfide + methane [RHEA:12532]
  Cofactors: coenzyme F430
  Location: Cytoplasm
  Evidence for the pathway: by similarity
Step 1 of 1: Methyl-coenzyme M reductase subunit beta, gene mcrB, UniProt P12972, EC 2.8.4.1
  coenzyme B + methyl-coenzyme M => coenzyme M-coenzyme B heterodisulfide + methane [RHEA:12532]
  Cofactors: coenzyme F430
  Location: Cytoplasm
  Function: Component of the methyl-coenzyme M reductase (MCR) I that catalyzes the reductive cleavage of methyl-coenzyme M (CoM-S-CH3 or 2-(methylthio)ethanesulfonate) using coenzyme B (CoB or 7-mercaptoheptanoylthreonine phosphate) as reductant which results in the production of methane and the mixed heterodisulfide of CoB and CoM (CoM-S-S-CoB). This is the final step in methanogenesis.
  Evidence for the pathway: by similarity
Step 1 of 1: Methyl-coenzyme M reductase subunit gamma, gene mcrG, UniProt P12973, EC 2.8.4.1
  coenzyme B + methyl-coenzyme M => coenzyme M-coenzyme B heterodisulfide + methane [RHEA:12532]
  Cofactors: coenzyme F430
  Location: Cytoplasm
  Function: Component of the methyl-coenzyme M reductase (MCR) I that catalyzes the reductive cleavage of methyl-coenzyme M (CoM-S-CH3 or 2-(methylthio)ethanesulfonate) using coenzyme B (CoB or 7-mercaptoheptanoylthreonine phosphate) as reductant which results in the production of methane and the mixed heterodisulfide of CoB and CoM (CoM-S-S-CoB). This is the final step in methanogenesis.
  Evidence for the pathway: by similarity
